Text mining of the figure suggests these Homo sapiens genes: HBEGF, EZR, GZMB, FCRLA, EPOR, HLA-F, B2M, F13A1, IL10RA, IL1R2, HLA-DRB1
Text mining of the figure suggests these Mus musculus genes: Hbegf, Map1, Ezr, Gzmb, Fcrla, Epor, B2m, F13a1, Il10ra, Il1r2

Caption: The top network functions were Regulation of actin cytoskeleton, ECM-receptor interaction, cell division signaling pathway and ribosome. ABI1 = abl-interactor 1; ABL1 = c-abl oncogene 1, receptor tyrosine kinase; AKAP13 = A-kinase anchor protein 13; CASP8AP2 = caspase 8 associated protein 2; caspase = apoptosis -related cystein peptidase; CEBPA = CCAAT/enhancer-binding protein alpha; CHEK1 = CHK1 checkpoint homolog (S. pombe); CLEC11A = C-type lectin domain family 11; CRHR1 = corticotropin-releasing factor receptor 1; DYNLT3 = dynein light chain Tctex-type 3; ERK1/2 = mitogen activated protein kinase; FAS = Fas (TNF receptor superfamily, member 6); FGF2 = fibroblast growth factor 2 (basic); FN1 = fibronectin 1; GLO1 = glyoxalase I; IL36A = interleukin-36 alpha; IL36B = interleukin-36 beta; IL36G = interleukin-36 gamma; LITAF = lipopolysaccharide-induced TNF factor; MICA = MHC class I polypeptide-related sequence A; NFkB = NF-kappa-beta; P2RY6 = pyrimidinergic receptor P2Y, G-protein coupled, 6; PFN2 = profilin-2; Pkc(s) = protein kinase C; PPP2RA = protein phosphatase 2; RIN1 = ras and Rab interactor 1; RPLP0 = ribosomal protein, large, P0; RRAS2 = related RAS viral (r-ras) oncogene homolog 2; SATB1 = DNA-binding protein SATB1; SDC1 = syndecan 1; SMPD2 = sphingomyelin phosphodiesterase 2, neutral membrane (neutral sphingomyelinase); Sphk = sphingosine kinase; WASF1 = WAS protein family, member 1; WASF2 = WAS protein family, member 2; WASF3 = WAS protein family, member 3.The grey nodes are the genes classified as significant. The asterisk (*) indicates the degree of up-regulation.
Paper: A Xenogeneic-Free Protocol for Isolation and Expansion of Human Adipose Stem Cells for Clinical Uses. Carmen Escobedo-Lucea, et al. PLoS One. 2013;8(7):e67870. PMC3706484, F5
Pathway figure: Xenogeneic-Free Protocol for Isolation and Expansion of Human Adipose Stem Cells for Clinical Uses
